MNXR186192: reaction in the MetaNetX namespace

Reaction: phosphoinositol-alpha-mannoside-phosphoinositol (MNXM1106186) + Alpha-hydroxyphytoceramides (MNXM726459) = M(IP)2C (MNXM732107) + H2O (WATER)
Not balanced or not checked.
Compounds:
- phosphoinositol-alpha-mannoside-phosphoinositol (MNXM1106186; metacycM:CPD-14768), C18H32O22P2, charge -2, SMILES O=P([O-])(O)O[C@H]1[C@H](O)[C@@H](O)[C@H](O[C@H]2O[C@H](COP(=O)([O-])O[C@@H]3[C@H](O)[C@H](O)[C@@H](O)[C@H](O)[C@H]3O)[C@@H](O)[C@H](O)[C@@H]2O)[C@@H](O)[C@H]1O
- Alpha-hydroxyphytoceramides (MNXM726459; seedM:cpd22362), C20H39NO5*2, charge 0, SMILES [*]CCCCCCCCCCCCCC[C@@H](O)[C@@H](O)[C@H](CO)NC(=O)[C@H]([*])O
- M(IP)2C (MNXM732107; seedM:cpd27454), C38H70NO26P2*, charge -2, SMILES [*][C@H](O)C(=O)N[C@@H](COP(=O)([O-])O[C@@H]1[C@H](O)[C@H](O)[C@@H](O)[C@H](O)[C@H]1O[C@@H]1O[C@H](CO)[C@@H](OP(=O)([O-])O[C@@H]2[C@H](O)[C@H](O)[C@@H](O)[C@H](O)[C@H]2O)[C@H](O)[C@@H]1O)[C@H](O)[C@H](O)CCCCCCCCCCCCCC
- H2O (WATER; mnx:WATER), H2O, charge 0, SMILES [H]O[H]

The same reaction in each source database:
- ModelSEED rxn45253: H2O + M(IP)2C = H+ + Alpha-hydroxyphytoceramides + phosphoinositol-beta-mannoside-phosphoinositol
